S-adenosyl-L-methionine biosynthesis in Granulibacter bethesdensis (strain ATCC BAA-1260 / CGDNIH1)

Class: Amino-acid biosynthesis

Sub-pathway: S-adenosyl-L-methionine from L-methionine
Step 1 of 1: S-adenosylmethionine synthase, gene metK (GbCGDNIH1_2399), UniProt Q0BPF5, EC 2.5.1.6
  L-methionine + ATP + H2O = S-adenosyl-L-methionine + phosphate + diphosphate [RHEA:21080]
  Cofactors: Mg(2+), K(+)
  Location: Cytoplasm
  Function: Catalyzes the formation of S-adenosylmethionine (AdoMet) from methionine and ATP. The overall synthetic reaction is composed of two sequential steps, AdoMet formation and the subsequent tripolyphosphate hydrolysis which occurs prior to release of AdoMet from the enzyme.
  Evidence for the pathway: by sequence model
